Kyoto Encyclopedia of Genes and Genomes pathway analysis of differentially expressed proteins
Expression of C1q in the serum of patients with non-severe aplastic anemia, and its association with disease severity. Shaoxue Ding, et al. Mol Med Rep. 2019 Feb;19(2):1194-1202. PMC6323203, F1

Kyoto Encyclopedia of Genes and Genomes pathway analysis of differentially expressed proteins. The differential expression of C1q is more obvious in patients NSAA compared with normal controls. Red stars represent differentially expressed proteins. C1q, complement component 1q; NSAA, non-severe aplastic anemia.

Text mining of the figure suggests these Homo sapiens genes: C2, C3, C5, APC, ELL
